MIBiG BGC0000620: lacticin Q

Organism: Lactococcus lactis (NCBI taxon 1358)
Biosynthetic class: ribosomal, RiPP
Locus: AB712393.1
Annotation: completeness unknown, quality questionable.

Compounds
- lacticin Q

Genes, in cluster order
- BAM66971.1 (626 aa, + strand): collagen-binding protein
- BAM66972.1 (191 aa, - strand): putative transcriptional regulator
- lnqQ (BAM66973.1; 53 aa, + strand): lacticin Q. predicted role: biosynthetic; domains Bacteriocin_IIi
- BAM66974.1 (79 aa, + strand): membrane permease protein
- BAM66975.1 (159 aa, + strand): membrane-franked domain protein
- BAM66976.1 (432 aa, + strand): membrane-franked domain protein
- BAM66977.1 (225 aa, + strand): ABC-2 type transporter
- BAM66978.1 (264 aa, + strand): ABC transporter, ATP-binding protein. predicted role: transport
- BAM66979.1 (226 aa, - strand): putative transcriptional regulator. predicted role: other
- BAM66980.1 (443 aa, + strand): replication protein
- BAM66981.1 (375 aa, + strand): DNA integrase/recombinase. predicted role: other
- BAM66982.1 (280 aa, - strand): ATP/GTP binding protein

References: PMID 23103973